Tricarboxylic acid cycle in Pseudomonas fluorescens (strain ATCC BAA-477 / NRRL B-23932 / Pf-5)

Class: Carbohydrate metabolism

Sub-pathway: succinate from succinyl-CoA (ligase route)
Step 1 of 1: Succinate--CoA ligase [ADP-forming] subunit beta, gene sucC (PFL_1721), UniProt Q4KFY6, EC 6.2.1.5
  succinyl-CoA + ADP + phosphate => succinate + ATP + CoA [RHEA:17661]
  succinyl-CoA + GDP + phosphate => GTP + succinate + CoA [RHEA:22120]
  Cofactors: Mg(2+)
  Function: Succinyl-CoA synthetase functions in the citric acid cycle (TCA), coupling the hydrolysis of succinyl-CoA to the synthesis of either ATP or GTP and thus represents the only step of substrate-level phosphorylation in the TCA. The beta subunit provides nucleotide specificity of the enzyme and binds the substrate succinate, while the binding sites for coenzyme A and phosphate are found in the alpha subunit.
  Evidence for the pathway: by sequence model
